Glycerophospholipid metabolism in Rhodopseudomonas palustris (strain BisB18)

Class: Membrane lipid metabolism

Member: Glycerol-3-phosphate dehydrogenase [NAD(P)+], gene gpsA (RPC_0045), UniProt Q21DB2, EC 1.1.1.94
  dihydroxyacetone phosphate + NADH + H(+) => sn-glycerol 3-phosphate + NAD(+) [RHEA:11092]
  dihydroxyacetone phosphate + NADPH + H(+) => sn-glycerol 3-phosphate + NADP(+) [RHEA:11096]
  Location: Cytoplasm
  Evidence for the pathway: by sequence model
